An enzyme

Reaction:
- S-adenosyl-L-methionine + magnesium protoporphyrin IX = S-adenosyl-L-homocysteine + magnesium protoporphyrin IX 13-methyl ester

Reactions in KEGG:
- S-Adenosyl-L-methionine + Magnesium protoporphyrin <=> S-Adenosyl-L-homocysteine + Magnesium protoporphyrin monomethyl ester (R04237)

Substrates:
- S-adenosyl-L-methionine; magnesium protoporphyrin IX

Products:
- S-adenosyl-L-homocysteine; magnesium protoporphyrin IX 13-methyl ester

Pathways:
- Porphyrin metabolism (map00860)
- Metabolic pathways (map01100)
- Biosynthesis of secondary metabolites (map01110)

The enzyme described above: magnesium protoporphyrin IX methyltransferase
EC 2.1.1.11
Class: Transferases > Transferring one-carbon groups > Methyltransferases
Systematic name: S-adenosyl-L-methionine:magnesium-protoporphyrin-IX O-methyltransferase

Orthologs:
- magnesium-protoporphyrin O-methyltransferase (bchM, chlM, K03428): Arabidopsis CHLM

History:
- EC 2.1.1.11 created 1965, modified 2003

References:
- GIBSON KD et al. STUDIES ON THE BIOSYNTHESIS OF PORPHYRIN AND  BACTERIOCHLOROPHYLL BY RHODOPSEUDOMONAS SPHEROIDES. 4. S-ADENOSYLMETHIONINEMAGNESIUM PROTOPORPHYRIN METHYLTRANSFERASE. Biochem J 88:325-34 (1963) PMID:14063871
- Shepherd M et al. Purification and kinetic characterization of the magnesium protoporphyrin IX methyltransferase from Synechocystis PCC6803. Biochem J 371:351-60 (2003) PMID:12489983
- Bollivar DW et al. Heterologous expression of the bchM gene product from Rhodobacter capsulatus and demonstration that it encodes S-adenosyl-L-methionine:Mg-protoporphyrin IX methyltransferase. J Bacteriol 176:5290-6 (1994) PMID:8071204
- Gibson LC and Hunter CN. The bacteriochlorophyll biosynthesis gene, bchM, of Rhodobacter sphaeroides encodes S-adenosyl-L-methionine: Mg protoporphyrin IX methyltransferase. FEBS Lett 352:127-30 (1994) PMID:7925960
- Ebbon JG and Tait GH. Studies on S-adenosylmethionine-magnesium protoporphyrin methyltransferase in Euglena gracilis strain Z. Biochem J 111:573-82 (1969) PMID:5774480
